RHEA:32499: (+)-sabinene 3-hydroxylase

Enzyme classification: EC 1.14.13.153, (+)-sabinene 3-hydroxylase
Equation: (1R,5R)-sabinene + NADPH + O2 + H(+) = (1S,3R,5S)-sabinol + NADP(+) + H2O
Left side:
- (1R,5R)-sabinene [(+)-sabinene]: CHEBI:50029; formula C10H16, charge 0; SMILES C=C1CC[C@]2(C(C)C)C[C@H]12
- NADPH [NADPH(4−)]: CHEBI:57783; formula C21H26N7O17P3, charge -4; SMILES NC(=O)C1=CN([C@@H]2O[C@H](COP(=O)([O-])OP(=O)([O-])OC[C@H]3O[C@@H](n4cnc5c(N)ncnc54)[C@H](OP(=O)([O-])[O-])[C@@H]3O)[C@@H](O)[C@H]2O)C=CC1
- O2 [dioxygen]: CHEBI:15379; formula O2, charge 0; SMILES O=O
- H(+) [hydron]: CHEBI:15378; formula H, charge 1; SMILES [H+]
Right side:
- (1S,3R,5S)-sabinol [(+)-cis-sabinol]: CHEBI:15387; formula C10H16O, charge 0; SMILES C=C1[C@H](O)C[C@]2(C(C)C)C[C@H]12
- NADP(+) [NADP(3−)]: CHEBI:58349; formula C21H25N7O17P3, charge -3; SMILES NC(=O)c1ccc[n+]([C@@H]2O[C@H](COP(=O)([O-])OP(=O)([O-])OC[C@H]3O[C@@H](n4cnc5c(N)ncnc54)[C@H](OP(=O)([O-])[O-])[C@@H]3O)[C@@H](O)[C@H]2O)c1
- H2O [water]: CHEBI:15377; formula H2O, charge 0; SMILES O
Reaction SMILES (left to right): [H][C@]12C[C@@]1(C(C)C)CCC2=C.NC(=O)C1=CN([C@@H]2O[C@H](COP(=O)([O-])OP(=O)([O-])OC[C@H]3O[C@@H](N4C=NC5=C4N=CN=C5N)[C@H](OP(=O)([O-])[O-])[C@@H]3O)[C@@H](O)[C@H]2O)C=CC1.O=O.[H+]>>[H][C@]12C[C@@]1(C(C)C)C[C@@H](O)C2=C.NC(=O)C1=CC=C[N+]([C@@H]2O[C@H](COP(=O)([O-])OP(=O)([O-])OC[C@H]3O[C@@H](N4C=NC5=C4N=CN=C5N)[C@H](OP(=O)([O-])[O-])[C@@H]3O)[C@@H](O)[C@H]2O)=C1.[H]O[H]
Status: approved, chemically balanced.
Cross-references: MetaCyc %2b-SABINOL-DEHYDROGENASE-RXN; KEGG R09987

Literature: PMID:3111374
